Type: protein
Organism: Homo sapiens

Targets:
[this protein] up-regulates the activity of mTORC1 (complex) (indirect). PMID 25567906, PMID 29053970
[this protein] up-regulates the quantity of leucine (small molecule) by relocalization. PMID 29053970

Regulator: SLC38A9
Identifier: Q8NBW4
Protein name: Neutral amino acid transporter 9